A KEGG ortholog group

Functional classification
* KEGG Orthology (KO) > Brite Hierarchies > Protein families: signaling and cellular processes > Transporters
* Transporters > Other transporters > Pores ion channels

The ortholog described above: outer membrane protein, heavy metal efflux system
KEGG ortholog K15725
Symbol: czcC, cusC, cnrC

Genes in model organisms
* Pseudomonas aeruginosa PAO1: czcC

Cross-references
* COG: COG1538
* TC: 1.B.17.2.2 2.A.6.1.7 2.A.6.1.9 2.A.6.1.11

References
* Legatzki A et al. Interplay of the Czc system and two P-type ATPases in conferring metal resistance to Ralstonia metallidurans. J Bacteriol 185:4354-61 (2003) doi:10.1128/JB.185.15.4354-4361.2003
* Rensing C et al. New functions for the three subunits of the CzcCBA cation-proton antiporter. J Bacteriol 179:6871-9 (1997) PMID:9371429
* Diels L et al. The czc operon of Alcaligenes eutrophus CH34: from resistance mechanism to the removal of heavy metals. J Ind Microbiol 14:142-53 (1995) PMID:7766206
